Pathway: N(7)-methylguanine-tRNA biosynthesis
Organism: Streptococcus pyogenes serotype M4 (strain MGAS10750)

Class: tRNA modification

Member: tRNA (guanine-N(7)-)-methyltransferase, gene trmB (MGAS10750_Spy1527), UniProt Q1J5A9, EC 2.1.1.33
  guanosine(46) in tRNA + S-adenosyl-L-methionine = N(7)-methylguanosine(46) in tRNA + S-adenosyl-L-homocysteine [RHEA:42708]
  Evidence for the pathway: by sequence model
